glycogen(n-1) (cpd15302) in ModelSEED biochemistry

formula C24H42O21, charge 0, mass 666.0

Synonyms: glycogenminusone

Formed in:
- Phosphate + Glycogen <=> Glucose-1-phosphate + glycogen(n-1) (rxn05740)
- H2O + Glycogen <=> D-Glucose + glycogen(n-1) (rxn10533)
- H2O + glycogen(n) <=> D-Glucose + glycogen(n-1) (rxn11105)
Consumed in:
- ADPglucose + glycogen(n-1) <=> ADP + Glycogen (rxn08615, EC 2.4.1.21)
- UDP-glucose + glycogen(n-1) <=> UDP + Glycogen (rxn09398)